MNXR190176: N-acetyl-D-mannosamine kinase

Reaction: N-acetyl-D-mannosamine + H(+) + ATP = N-acetyl-D-mannosamine 6-phosphate + ADP
Mass and charge balanced.
Compounds:
- N-acetyl-D-mannosamine (MNXM1105881; chebi:63153), C8H15NO6, charge 0, SMILES CC(=O)N[C@@H]1C(O)O[C@H](CO)[C@@H](O)[C@@H]1O
- H(+) (MNXM1; mnx:PROTON), H, charge 1, SMILES [H+]
- ATP (MNXM3; chebi:30616), C10H12N5O13P3, charge -4, SMILES NC1=NC=NC2=C1N=CN2[C@@H]1O[C@H](COP(=O)([O-])OP(=O)([O-])OP(=O)([O-])[O-])[C@@H](O)[C@H]1O
- N-acetyl-D-mannosamine 6-phosphate (MNXM1105998; chebi:62168), C8H16NO9P, charge 0, SMILES CC(=O)N[C@@H]1C(O)O[C@H](COP(=O)(O)O)[C@@H](O)[C@@H]1O
- ADP (MNXM40333; chebi:456216), C10H12N5O10P2, charge -3, SMILES NC1=NC=NC2=C1N=CN2[C@@H]1O[C@H](COP(=O)([O-])OP(=O)([O-])[O-])[C@@H](O)[C@H]1O
EC numbers: 2.7.1.60 (N-acylmannosamine kinase)

The same reaction in each source database:
- BiGG AMANK (N-acetyl-D-mannosamine kinase): N-Acetyl-D-mannosamine 6-phosphate + ADP C10H12N5O10P2 + H+ = N-Acetyl-D-mannosamine + ATP C10H12N5O13P3
- BiGG AMANK_1 (N-acetyl-D-mannosamine kinase): N-Acetyl-D-mannosamine 6-phosphate + ADP C10H12N5O10P2 = N-Acetyl-D-mannosamine + ATP C10H12N5O13P3
- KEGG R02705 (ATP:N-acyl-D-mannosamine 6-phosphotransferase): ATP + N-Acetyl-D-mannosamine <=> ADP + N-Acetyl-D-mannosamine 6-phosphate
- MetaCyc NANK-RXN: N-acetyl-D-mannosamine + ATP => H+ + N-acetyl-D-mannosamine 6-phosphate + ADP
- ModelSEED rxn01951 (ATP:N-acyl-D-mannosamine 6-phosphotransferase; N-acetyl-D-mannosamine kinase; R02705): ATP + N-Acetyl-D-mannosamine = ADP + H+ + N-Acetylmannosamine 6-phosphate
- VMH AMANK: ATP + N-acetyl-D-mannosamine => h + ADP + N-acetyl-D-mannosamine 6-phosphate(2-)
